PPARA, peroxisome proliferator-activated receptor alpha (Macaca mulatta)
============================================================

Lipid-related gene in the LIPID MAPS Proteome Database (LMP014660). Gene ID 613250. UniProt Q4PNY3.

Map Location: chromosome:10
Similarity: Belongs to the nuclear hormone receptor family.
Similarity: Contains nuclear receptor DNA-binding domain.
KEGG pathways: Adipocytokine signaling pathway; cAMP signaling pathway; Hepatitis C; Non-alcoholic fatty liver disease (NAFLD); PPAR signaling pathway
GO function: drug binding (IEA); ligand-activated sequence-specific DNA binding RNA polymerase II transcription factor activity (IEA); lipid binding (IEA); RNA polymerase II core promoter proximal region sequence-specific DNA binding (IEA); RNA polymerase II core promoter proximal region sequence-specific DNA binding transcription factor activity involved in negative regulation of transcription (IEA); RNA polymerase II core promoter proximal region sequence-specific DNA binding transcription factor activity involved in positive regulation of transcription (IEA); RNA polymerase II transcription factor binding transcription factor activity involved in positive regulation of transcription (IEA); steroid hormone receptor activity (IEA); zinc ion binding (IEA)
GO process: circadian regulation of gene expression (IEA); enamel mineralization (IEA); epidermis development (IEA); negative regulation of appetite (IEA); negative regulation of cholesterol storage (IEA); negative regulation of receptor biosynthetic process (IEA); negative regulation of sequestering of triglyceride (IEA); positive regulation of fatty acid oxidation (IEA); positive regulation of gluconeogenesis (IEA); regulation of cellular ketone metabolic process by positive regulation of transcription from RNA polymerase II promoter (IEA); regulation of circadian rhythm (IEA); regulation of glycolytic by positive regulation of transcription from RNA polymerase II promoter (IEA); regulation of lipid transport by positive regulation of transcription from RNA polymerase II promoter (IEA); wound healing (IEA)
GO component: nucleus (IEA)
Domains: Nuclear hormone receptor, ligand-binding; Nuclear hormone receptor, ligand-binding, core; Peroxisome proliferator-activated receptor; Peroxisome proliferator-activated receptor, alpha; Steroid hormone receptor; Zinc finger, NHR/GATA-type; Zinc finger, nuclear hormone receptor-type